Increase, Premature molting leads to Increase, Mortality
Key event relationship 1744, AOP-Wiki
Upstream event: Increase, Premature molting
Downstream event: Increase, Mortality

Taxa (evidence): crustaceans (moderate), insects (moderate)
Life stages: Larvae (high), Juvenile (moderate), Adult (moderate)
Sex: Unspecific (moderate)

Part of:
- Chitinase inhibition leading to mortality (AOP 358)
- Chitobiase inhibition leading to mortality (AOP 359)
- Chitin synthase 1 inhibition leading to mortality (AOP 360)
- Sulfonylureareceptor binding leading to mortality (AOP 361)
- Ecdysone receptor antagonism leading to mortality via inhibition of chitin synthase 1 (AOP 606)

Description:
During molting, arthropods pause food uptake and in certain cases also respiration (Camp et al. 2014; Song et al. 2017a). If molting is disrupted and the organism is not able to shed the old exoskeleton, the organism may eventually die of starvation, suffocation or the rupture of the exoskeleton.

Biological plausibility:
In order to grow and develop, arthropods need to molt periodically (Heming 2018). Since molting is a determining point in arthropod development, the disruption of molting leads to increased mortality (Arakawa et al. 2008; Merzendorfer et al. 2012; Song et al. 2017a; Song et al. 2017b). During ecdysis, arthropods pause food intake and respiration (Camp et al. 2014; Song et al. 2017a). Therefore, if the molt cannot be completed, the organism may die of starvation or suffocation. Additionally, if the cuticle is immature, it may not withstand the stresses associated with ecdysis (Clarke 1957; Lee 1961; Dall et al. 1978; deFur et al. 1985), and the organism may die of desiccation or increased susceptibility to pathogens. Given the well understood biological processes, the biological plausibility of this KER was rated as high.

Empirical evidence:
The event of premature molting is not well characterized. It gets mentioned as cause of death in studies with Pieris brassicae, Spodoptera litura, Bombyx mori and Lucilia cuprina after treatment with polyoxin D, polyoxin B, polyoxin AL (a mixture of polyoxins) and nikkomycin Z (Gijswijt et al. 1979; Tellam et al. 2000; Arakawa et al. 2008). The increase in mortality was reported in studies with Lucilia cuprina, Spodoptera litura and Bombyx mori (Tellam et al. 2000; Tellam and Eisemann 2000; Arakawa et al. 2008). Evidence from studies which assess and link both endpoints, and therefore would support dose concordance, is lacking. However, results from studies where CHS-1 was knocked down by RNA interference support temporal concordance of the KER (Arakane et al. 2005, Li et al. 2017, Chen et al., 2008; Mohammed et al., 2017; Shang et al., 2016; Wang et al., 2012, 2019; Yang et al., 2013; Ye et al., 2019; Zhai et al., 2017; Zhang et al., 2010). Given the support for temporal concordance and the lack of studies showing dose concordance, the empirical evidence for this KER was judged as moderate.

Uncertainties and inconsistencies:
The absence of studies (quantitatively) assessing premature molting constitutes a major data gap. A further data gap is the absence of studies which assess both, increase in premature molting and the increase in mortality are lacking.

Response-response relationship:
Due to the lack of studies linking the increase in premature molting with the increase in mortality, it is not possible to describe the nature of the response-response relationship.

Time scale:
Death occurs after premature molting. However, an exact time frame in which death occurs cannot be defined yet.

Taxonomic applicability:
Taxonomic: Likely, this KER is applicable to the whole phylum of arthropods as they all depend on molting in order to develop.
Life stage: This KER is applicable for organisms molting in order to grow and develop, namely larval stages of insects and all life stages of crustaceans and arachnids.
Sex: This KER is applicable to all sexes.
Chemical: Occurrence of premature molting and an increase in mortality observed after treatment with the pyrimidine nucleosides ( e.g. polyoxin D, polyoxin B and nikkomycin Z) (Gijswijt et al. 1979; Tellam et al. 2000; Tellam and Eisemann 2000; Arakawa et al. 2008; New Zealand Environmental Protection Authority 2015). However, studies causally linking both endpoints are lacking.

References:
Arakawa T, Yukuhiro F, Noda H. 2008. Insecticidal effect of a fungicide containing polyoxin B on the larvae of Bombyx mori (Lepidoptera: Bombycidae), Mamestra brassicae, Mythimna separata, and Spodoptera litura (Lepidoptera: Noctuidae). Appl Entomol Zool. 43(2):173–181. doi:10.1303/aez.2008.173.
Camp AA, Funk DH, Buchwalter DB. 2014. A stressful shortness of breath: Molting disrupts breathing in the mayfly Cloeon dipterum. Freshw Sci. 33(3):695–699. doi:10.1086/677899.
Chen, X.; Tian, H.; Zou, L.; Tang, B.; Hu, J.; Zhang, W. Disruption of Spodoptera Exigua Larval Development by Silencing Chitin Synthase Gene A with RNA Interference. Bull. Entomol. Res. 2008, 98 (6), 613–619. https://doi.org/10.1017/S0007485308005932.
Mohammed, A. M. A.; DIab, M. R.; Abdelsattar, M.; Khalil, S. M. S. Characterization and RNAi-Mediated Knockdown of Chitin Synthase A in the Potato Tuber Moth, Phthorimaea Operculella. Sci. Rep. 2017, 7 (1), 1–12. https://doi.org/10.1038/s41598-017-09858-y.
Clarke KU. 1957. On the Increase in Linear Size During Growth in Locusta Migratoria L. Proc R Entomol Soc London Ser A, Gen Entomol. 32(1–3):35–39. doi:10.1111/j.1365-3032.1957.tb00361.x.
Dall W, Smith DM, Press B. 1978. Water uptake at ecdysis in the western rock lobster. J Exp Mar Bio Ecol. 35(1960). doi:10.1016/0022-0981(78)90074-6.
deFur PL, Mangum CP, McMahon BR. 1985. Cardiovascular and Ventilatory Changes During Ecdysis in the Blue Crab Callinectes Sapidus Rathbun. J Crustac Biol. 5(2):207–215. doi:10.2307/1547867.
Gijswijt MJ, Deul DH, de Jong BJ. 1979. Inhibition of chitin synthesis by benzoyl-phenylurea insecticides, III. Similarity in action in Pieris brassicae (L.) with Polyoxin D. Pestic Biochem Physiol. 12(1):87–94. doi:10.1016/0048-3575(79)90098-1.
Heming BS. 2018. Insect development and evolution. Ithaca: Cornell University Press.
Lee RM. 1961. The variation of blood volume with age in the desert locust (Schistocerca gregaria Forsk.). J Insect Physiol. 6(1):36–51. doi:10.1016/0022-1910(61)90090-7.
Merzendorfer H, Kim HS, Chaudhari SS, Kumari M, Specht CA, Butcher S, Brown SJ, Robert Manak J, Beeman RW, Kramer KJ, et al. 2012. Genomic and proteomic studies on the effects of the insect growth regulator diflubenzuron in the model beetle species Tribolium castaneum. Insect Biochem Mol Biol. 42(4):264–276. doi:10.1016/j.ibmb.2011.12.008. http://dx.doi.org/10.1016/j.ibmb.2011.12.008.
New Zealand Environmental Protection Authority. 2015. Application for approval to import ESTEEM for release. https://www.epa.govt.nz/assets/FileAPI/hsno-ar/APP202334/fbce9a39e6/APP202334-APP202334-Staff-Report-Final-updated.pdf.
Shang, F.; Xiong, Y.; Xia, W. K.; Wei, D. D.; Wei, D.; Wang, J. J. Identification, Characterization and Functional Analysis of a Chitin Synthase Gene in the Brown Citrus Aphid, Toxoptera Citricida (Hemiptera, Aphididae). Insect Mol. Biol. 2016, 25 (4), 422–430. https://doi.org/10.1111/imb.12228.
Song Y, Evenseth LM, Iguchi T, Tollefsen KE. 2017b. Release of chitobiase as an indicator of potential molting disruption in juvenile Daphnia magna exposed to the ecdysone receptor agonist 20-hydroxyecdysone. J Toxicol Environ Heal - Part A Curr Issues. 80(16–18):954–962. doi:10.1080/15287394.2017.1352215. https://doi.org/10.1080/15287394.2017.1352215.
Song Y, Villeneuve DL, Toyota K, Iguchi T, Tollefsen KE. 2017a. Ecdysone Receptor Agonism Leading to Lethal Molting Disruption in Arthropods: Review and Adverse Outcome Pathway Development. Environ Sci Technol. 51(8):4142–4157. doi:10.1021/acs.est.7b00480.
Tellam RL, Eisemann C. 2000. Chitin is only a minor component of the peritrophic matrix from larvae of Lucilia cuprina. Insect Biochem Mol Biol. 30(12):1189–1201. doi:10.1016/S0965-1748(00)00097-7.
Tellam RL, Vuocolo T, Johnson SE, Jarmey J, Pearson RD. 2000. Insect chitin synthase. cDNA sequence, gene organization and expression. Eur J Biochem. 267(19):6025–6043. doi:10.1046/j.1432-1327.2000.01679.x.
Wang, Z.; Yang, H.; Zhou, C.; Yang, W. J.; Jin, D. C.; Long, G. Y. Molecular Cloning, Expression, and Functional Analysis of the Chitin Synthase 1 Gene and Its Two Alternative Splicing Variants in the White-Backed Planthopper, Sogatella Furcifera (Hemiptera: Delphacidae). Sci. Rep. 2019, 9 (1), 1–14. https://doi.org/10.1038/s41598-018-37488-5.
Wang, Y.; Fan, H. W.; Huang, H. J.; Xue, J.; Wu, W. J.; Bao, Y. Y.; Xu, H. J.; Zhu, Z. R.; Cheng, J. A.; Zhang, C. X. Chitin Synthase 1 Gene and Its Two Alternative Splicing Variants from Two Sap-Sucking Insects, Nilaparvata Lugens and Laodelphax Striatellus (Hemiptera: Delphacidae). Insect Biochem. Mol. Biol. 2012, 42 (9), 637–646. https://doi.org/10.1016/j.ibmb.2012.04.009.
Yang, W. J.; Xu, K. K.; Cong, L.; Wang, J. J. Identification, mRNA Expression, and Functional Analysis of Chitin Synthase 1 Gene and Its Two Alternative Splicing Variants in Oriental Fruit Fly, Bactrocera Dorsalis. Int. J. Biol. Sci. 2013, 9 (4), 331–342. https://doi.org/10.7150/ijbs.6022.
Ye, C.; Jiang, Y. Di; An, X.; Yang, L.; Shang, F.; Niu, J.; Wang, J. J. Effects of RNAi-Based Silencing of Chitin Synthase Gene on Moulting and Fecundity in Pea Aphids (Acyrthosiphon Pisum). Sci. Rep. 2019, 9 (1), 1–10. https://doi.org/10.1038/s41598-019-39837-4.
Zhai, Y.; Fan, X.; Yin, Z.; Yue, X.; Men, X.; Zheng, L.; Zhang, W. Identification and Functional Analysis of Chitin Synthase A in Oriental Armyworm, Mythimna Separata. Proteomics 2017, 17 (21), 1–11. https://doi.org/10.1002/pmic.201700165.
Zhang, J. et al. Silencing of two alternative splicing-derived mRNA variants of chitin synthase 1 gene by RNAi is lethal to the oriental migratory locust, Locusta migratoria manilensis (Meyen). Insect Biochem. Mol. Biol. 40, 824–833 (2010).